IFNB1
Organism: Homo sapiens
Protein name: Interferon beta

Receptors in cell-cell communication lists:
IFNAR1 (Interferon alpha/beta receptor 1): listed by Baccin 2019 (via LIANA), CellCall (via LIANA), CellTalkDB, ConnectomeDB2025, Guide to Pharmacology (via LIANA), LRdb, NicheNet v1, NicheNet v2, OmniPath ligrecextra, Pavlicev 2017, Qiao 2014, Ramilowski 2015, connectomeDB2020, iTALK; secreted ligand; literature supported; stimulation; PMID 11278538, 1834641, 17174979, 23872679, 7623815, 29311663, 8181059, 33961781, 7592797, 18988627, 10049744, 23331499
IFNAR2 (Interferon alpha/beta receptor 2): listed by Baccin 2019 (via LIANA), CellCall (via LIANA), CellTalkDB, ConnectomeDB2025, Guide to Pharmacology (via LIANA), LRdb, NicheNet v1, NicheNet v2, OmniPath ligrecextra, Pavlicev 2017, Qiao 2014, Ramilowski 2015, connectomeDB2020, iTALK; secreted ligand; literature supported; stimulation; PMID 11278538, 10395669, 17174979, 23872679, 30733680, 8181059, 7623815, 23331499
IFNAR1+IFNAR2: listed by CellCall (via LIANA), CellChatDB (via LIANA), CellChatDB v2, CellPhoneDB v5, Cellinker (via LIANA), ICELLNET (via LIANA), ICELLNET v2, LIANA consensus, OmniPath ligrecextra; IFN-I signalling; secreted signaling; KEGG: hsa04060; Signaling by Interferon; ligand-receptor; Cytokine: type 2; stimulation; PMID 9208871, 15032600, 10395669, 11278538, 1834641
IFNA2+IFNAR1+IFNAR2: listed by CellPhoneDB (via LIANA), OmniPath ligrecextra
PTPN6 (Tyrosine-protein phosphatase non-receptor type 6): listed by NicheNet v1; predicted